Pathway figure: Enteric Microbiome Metabolites Correlate with Response to Simvastatin Treatment
Paper: Enteric Microbiome Metabolites Correlate with Response to Simvastatin Treatment. Rima Kaddurah-Daouk, et al. PLoS One. 2011;6(10):e25482. PMC3192752, F5
Candidate Homo sapiens genes, from OCR of the figure and alias matching: CYP7A1, CYP8B1, BAAT
Candidate Mus musculus genes, from OCR of the figure and alias matching: Cyp7a1, Cyp8b1, Baat

Caption: Bile acids are the main metabolites of cholesterol (CHOL). Primary bile acids (blue ovals; cholic acid (CA) and chenodeoxycholic acid (CDCA)) are produced by endogenous enzymes in the liver and are modified by bacteria of the genus Clostridia colonizing the gut to form secondary bile acids (yellow ovals; lithocholic acid (LCA) and deoxycholic acid ). Arrows broken by double lines represent multiple enzymatic steps and only the genes encoding the rate limiting enzymes are listed. The bacterial operon baiABCDEFGHI encodes eight enzymes and a bile acid transporter that together form the pathway for synthesis of secondary bile acids. The amino acids glycine and taurine are conjugated to primary and secondary bile acids in the liver by the host encoded bile acid-CoA amino acid transferase (BAAT) to form tauro- and glycolithocholic acid (TLCA, GLCA) and tauro- and glycodeoxycholic acid (TDCA GDCA). Gut bacteria of genus Lactobacillus catalyze the conversion of cholesterol metabolites to coprostanol (COPR) and can limit the intestinal absorption of cholesterol.
